Reaction: diphosphate (MNXM11) + alpha-zingiberene (MNXM737350) = (2E,6E)-farnesyl diphosphate (MNXM1363833)
Mass and charge balanced.
Compounds:
- diphosphate (MNXM11; chebi:33019), HO7P2, charge -3, SMILES [H]OP(=O)([O-])OP(=O)([O-])[O-]
- alpha-zingiberene (MNXM737350; chebi:10115), C15H24, charge 0, SMILES CC(C)=CCC[C@H](C)[C@@H]1C=CC(C)=CC1
- (2E,6E)-farnesyl diphosphate (MNXM1363833; chebi:175763), C15H25O7P2, charge -3, SMILES CC(C)=CCC/C(C)=C/CC/C(C)=C/COP(=O)([O-])OP(=O)([O-])[O-]

The same reaction in each source database:
- KEGG: trans,trans-Farnesyl diphosphate <=> Zingiberene + Diphosphate
- MetaCyc: (2E,6E)-farnesyl diphosphate => alpha-zingiberene + diphosphate
- Rhea: (2E,6E)-farnesyl diphosphate = alpha-zingiberene + diphosphate
- ModelSEED: Farnesyldiphosphate = PPi + H+ + Zingiberene

Names: (2E,6E)-farnesyl-diphosphate diphosphate-lyase (zingiberene-forming); R09525; ZIS; alpha-zingiberene synthase; zingiberene synthase
EC numbers: 4.2.3.65 (zingiberene synthase)
Source identifiers: KEGG R09525, MetaCyc RXN-8425, Rhea 28643, ModelSEED rxn16366
MetaNetX MNXR112944
